EC 3.5.1.93: glutaryl-7-aminocephalosporanic-acid acylase (BRENDA) (part 6 of 8)
Reaction: (7R)-7-(4-carboxybutanamido)cephalosporanate + H2O = (7R)-7-aminocephalosporanate + Glutarate

Variants (continued):
- L666F (site-directed mutagenesis, the mutant shows highly decreased activity compared to the wild-type enzyme); Pseudomonas sp. [Wang 2012]
- L666F (the mutant exhibits significantly reduced specific enzymatic activity (75.4%) with cephalosporin C compared to the wild type enzyme); Pseudomonas sp. [Wang 2012]
- L677A (the mutant exhibits significantly reduced specific enzymatic activity compared to the wild type enzyme); Pseudomonas sp. [Wang 2012]
- M116A (at pH 7.5, 76.9% of the specific activity measured with wild-type enzyme with glutaryl-7-aminocephalosporanic acid as substrate. At pH 8.7, 95.8% of the specific activity measured with wild-type enzyme with glutaryl-7-aminocephalosporanic acid as substrate. At pH 8.7, 108% of the specific activity measured with wild-type enzyme with cephalosporin C as substrate); Pseudomonas sp. [Saito 1996]
- M157A (at pH 7.5, 70.9% of the specific activity measured with wild-type enzyme with glutaryl-7-aminocephalosporanic acid as substrate. At pH 8.7, 58% of the specific activity measured with wild-type enzyme with glutaryl-7-aminocephalosporanic acid as substrate. At pH 8.7, 65% of the specific activity measured with wild-type enzyme with cephalosporin C as substrate. Stability after treatment with H2O2 is lower than that of wild-type enzyme); Pseudomonas sp. [Saito 1996]
- M164A (at pH 7.5, 167% of the specific activity measured with wild-type enzyme with glutaryl-7-aminocephalosporanic acid as substrate. At pH 8.7, 104% of the specific activity measured with wild-type enzyme with glutaryl-7-aminocephalosporanic acid as substrate. At pH 8.7, 86.6% of the specific activity measured with wild-type enzyme with cephalosporin C as substrate. Stability after treatment with H2O2 is higher than that of wild-type enzyme. The ratio of specific activity with cephalosporin C as substrate to that with glutaryl-7-aminocephalosporanic acid as substrate is 1.2fold lower than the wild-type ratio. The ratio of turnover number to KM-value for glutaryl-7-aminocephalosporanic acid is 2.16fold higher than the wild-type ratio); Pseudomonas sp. [Saito 1996]
- M164F (the ratio of specific activity with cephalosporin C as substrate to that with glutaryl-7-aminocephalosporanic acid as substrate is 1.3fold lower than the wild-type ratio); Pseudomonas sp. [Saito 1996]
- M164G (the ratio of specific activity with cephalosporin C as substrate to that with glutaryl-7-aminocephalosporanic acid as substrate is 1.3fold lower than the wild-type ratio. The ratio of turnover number to KM-value for glutaryl-7-aminocephalosporanic acid is 2.23fold higher than the wild-type ratio); Pseudomonas sp. [Saito 1996]
- M164L (the ratio of specific activity with cephalosporin C as substrate to that with glutaryl-7-aminocephalosporanic acid as substrate is 2.1fold lower than the wild-type ratio); Pseudomonas sp. [Saito 1996]
- M164N (the ratio of specific activity with cephalosporin C as substrate to that with glutaryl-7-aminocephalosporanic acid as substrate is 1.4fold lower than the wild-type ratio. The ratio of turnover number to KM-value for glutaryl-7-aminocephalosporanic acid is 1.81fold higher than the wild-type ratio); Pseudomonas sp. [Saito 1996]
- M164P (the ratio of specific activity with cephalosporin C as substrate to that with glutaryl-7-aminocephalosporanic acid as substrate is 1.3fold lower than the wild-type ratio); Pseudomonas sp. [Saito 1996]
- M164Q (the ratio of specific activity with cephalosporin C as substrate to that with glutaryl-7-aminocephalosporanic acid as substrate is 5.3fold lower than the wild-type ratio. The ratio of turnover number to KM-value for glutaryl-7-aminocephalosporanic acid is nearly identical to the wild-type ratio); Pseudomonas sp. [Saito 1996]
- M164S (the ratio of specific activity with cephalosporin C as substrate to that with glutaryl-7-aminocephalosporanic acid as substrate is 1.5fold lower than the wild-type ratio); Pseudomonas sp. [Saito 1996]
- M164T (the ratio of specific activity with cephalosporin C as substrate to that with glutaryl-7-aminocephalosporanic acid as substrate is 1.4fold lower than the wild-type ratio); Pseudomonas sp. [Saito 1996]
- M165alphaS/H57betaS/H70betaS (site-directed mutagenesis, the engineered mutant shows higher activity on both cephalosporin C and (7R)-7-(4-carboxybutanamido)cephalosporanate compared to the double H57betaS/H70betaS mutant); Pseudomonas sp. [Golden 2013]
- M174A (at pH 7.5, 96.5% of the specific activity measured with wild-type enzyme with glutaryl-7-aminocephalosporanic acid as substrate. At pH 8.7, 109% of the specific activity measured with wild-type enzyme with glutaryl-7-aminocephalosporanic acid as substrate. At pH 8.7, 122% of the specific activity measured with wild-type enzyme with cephalosporin C as substrate); Pseudomonas sp. [Saito 1996]
- M227A (at pH 7.5, 106% of the specific activity measured with wild-type enzyme with glutaryl-7-aminocephalosporanic acid as substrate. At pH 8.7, 74.2% of the specific activity measured with wild-type enzyme with glutaryl-7-aminocephalosporanic acid as substrate. At pH 8.7, 105% of the specific activity measured with wild-type enzyme with cephalosporin C as substrate. Stability after treatment with H2O2 is lower than that of wild-type enzyme); Pseudomonas sp. [Saito 1996]
- M269F (98.2% of wild-type activity with glutaryl-7-aminocephalosporanic acid as substrate, 165% of wild-type activity with cephalosporin C as substrate. The ratio of turnover number to Km-value with cephalosporin C as substrate is 1.8fold higher than the wild-type ratio); Pseudomonas sp. [Ishii 1995]
- M269L (92.5% of wild-type activity with glutaryl-7-aminocephalosporanic acid as substrate, 107.9% of wild-type activity with cephalosporin C as substrate); Pseudomonas sp. [Ishii 1995]
- M269Y (91.5% of wild-type activity with glutaryl-7-aminocephalosporanic acid as substrate, 155% of wild-type activity with cephalosporin C as substrate. The ratio of turnover number to Km-value with cephalosporin C as substrate is 1.6fold higher than the wild-type ratio); Pseudomonas sp. [Ishii 1995]
- M269Y/C305S (1.6fold higher activity with cephalosporin C than wild-type enzyme); Pseudomonas sp. [Yamada 1996]
- M270F (site-directed mutagenesis, the mutant shows slightly increased activity compared to the wild-type enzyme); Pseudomonas sp. [Wang 2012]
- M271V/Q291K/T374S (1.3fold increase in turnover number for adipyl-7-aminodesacetoxycephalosporanic acid, 1.4fold decrease in KM-value for adipyl-7-aminodesacetoxycephalosporanic acid, 1.2fold decrease in turnover number for glutaryl-7-aminocephalosporanic acid, 1.3fold increase in Km-value for glutaryl-7-aminocephalosporanic acid as compared to wild-type enzyme); Pseudomonas sp. [Otten 2002]
- M31betaF/H57betaS/H70betaS (site-directed mutagenesis, mutant M1, the mutant displays improved stability and activity compared to the mutant M2); Pseudomonas sp. N176 [Tian 2017]
- M31betaF/H57betaS/V68betaA/H70betaS (site-directed mutagenesis, mutant M2, the mutant shows a decrease in stability compared to wild-type, which is largely owing to the mutation V68betaA at the active site); Pseudomonas sp. N176 [Tian 2017]
- M31betaF/H57betaS/V68betaA/H70betaS/L154betaF/L180betaF (site-directed mutagenesis); Pseudomonas sp. N176 [Tian 2017]
- M98A (at pH 7.5, 126% of the specific activity measured with wild-type enzyme with glutaryl-7-aminocephalosporanic acid as substrate. At pH 8.7, 83.1% of the specific activity measured with wild-type enzyme with glutaryl-7-aminocephalosporanic acid as substrate. At pH 8.7, 91.2% of the specific activity measured with wild-type enzyme with cephalosporin C as substrate); Pseudomonas sp. [Saito 1996]
- N266A (turnover number for adipyl-7-aminodeacetoxycephalosporanic acid is 2.3fold lower than wild-type value, KM-value for adipyl-7-aminodeacetoxycephalosporanic acid is 1.8fold higher than wild-type value, turnover-number for glutaryl-7-aminocephalosporanic acid is 2.9fold lower than wild-type value, KM-value for glutaryl-7-aminocephalosporanic acid is 8.4fold higher than wild-type value); Pseudomonas sp. SY-77-1 [Otten 2004]
- N266C (turnover number for adipyl-7-aminodeacetoxycephalosporanic acid is 1.3fold lower than wild-type value, KM-value for adipyl-7-aminodeacetoxycephalosporanic acid is 1.5fold lower than wild-type value, turnover-number for glutaryl-7-aminocephalosporanic acid is 2fold lower than wild-type value, KM-value for glutaryl-7-aminocephalosporanic acid is 5.2fold higher than wild-type value); Pseudomonas sp. SY-77-1 [Otten 2004]
- N266D (turnover number for adipyl-7-aminodeacetoxycephalosporanic acid is 205fold lower than wild-type value, KM-value for adipyl-7-aminodeacetoxycephalosporanic acid is 1.8fold higher than wild-type value. Less efficient cleavage of the spacer from the alpha-subunit compared to wild-type enzyme); Pseudomonas sp. SY-77-1 [Otten 2004]
- N266E (turnover number for adipyl-7-aminodeacetoxycephalosporanic acid is 17.8fold lower than wild-type value, KM-value for adipyl-7-aminodeacetoxycephalosporanic acid is 11.5fold higher than wild-type value, turnover-number for glutaryl-7-aminocephalosporanic acid is 160fold lower than wild-type value, KM-value for glutaryl-7-aminocephalosporanic acid is 9.4fold higher than wild-type value. Less efficient cleavage of the spacer from the alpha-subunit compared to wild-type enzyme); Pseudomonas sp. SY-77-1 [Otten 2004]
- N266F (turnover number for adipyl-7-aminodeacetoxycephalosporanic acid is 1.1fold lower than wild-type value, KM-value for adipyl-7-aminodeacetoxycephalosporanic acid is 2fold lower than wild-type value, turnover-number for glutaryl-7-aminocephalosporanic acid is 4.4fold lower than wild-type value, KM-value for glutaryl-7-aminocephalosporanic acid is 3.2fold higher than wild-type value); Pseudomonas sp. SY-77-1 [Otten 2004]
- N266G (turnover number for adipyl-7-aminodeacetoxycephalosporanic acid is 1.8fold lower than wild-type value, KM-value for adipyl-7-aminodeacetoxycephalosporanic acid is 1.2fold higher than wild-type value, turnover-number for glutaryl-7-aminocephalosporanic acid is 2fold lower than wild-type value, KM-value for glutaryl-7-aminocephalosporanic acid is 17.4fold higher than wild-type value); Pseudomonas sp. SY-77-1 [Otten 2004]
- N266H (1.2fold increase in turnover number for adipyl-7-aminodesacetoxycephalosporanic acid, 6.9fold decrease in KM-value for adipyl-7-aminodesacetoxycephalosporanic acid, 1.3fold decrease in turnover number for glutaryl-7-aminocephalosporanic acid, 2fold decrease in Km-value for glutaryl-7-aminocephalosporanic acid as compared to wild-type enzyme. Nearly 10fold improved catalytic efficiency on adipyl-7-aminodesacetoxycephalosporanic acid, resulting from a 50% increase in turnover-number and a 6fold decrease in KM-value without decreasing the catalytic efficiency on glutaryl-7-aminocephalosporanic acid); Pseudomonas sp. [Otten 2002]
- N266H (decreased activity compared to the wild type enzyme); Pseudomonas sp. [Otten 2007]
- N266H (turnover number for adipyl-7-aminodeacetoxycephalosporanic acid is 1.15fold higher than wild-type value, KM-value for adipyl-7-aminodeacetoxycephalosporanic acid is 8.6fold lower than wild-type value, turnover-number for glutaryl-7-aminocephalosporanic acid is 1.3fold lower than wild-type value, KM-value for glutaryl-7-aminocephalosporanic acid is 1.4fold higher than wild-type value. 100% improved conversion of cephalosporin C compared to wild type enzyme); Pseudomonas sp. SY-77-1 [Otten 2004]
- N266L (turnover number for adipyl-7-aminodeacetoxycephalosporanic acid is 1.64fold lower than wild-type value, KM-value for adipyl-7-aminodeacetoxycephalosporanic acid is 1.2fold lower than wild-type value, turnover-number for glutaryl-7-aminocephalosporanic acid is 48.8fold lower than wild-type value, KM-value for glutaryl-7-aminocephalosporanic acid is 13.9fold higher than wild-type value); Pseudomonas sp. SY-77-1 [Otten 2004]
- N266M (decreased activity compared to the wild type enzyme); Pseudomonas sp. [Otten 2007]
- N266M (turnover number for adipyl-7-aminodeacetoxycephalosporanic acid is 4.6fold higher than wild-type value, KM-value for adipyl-7-aminodeacetoxycephalosporanic acid is 3.6fold lower than wild-type value, turnover-number for glutaryl-7-aminocephalosporanic acid is 2.2fold lower than wild-type value, KM-value for glutaryl-7-aminocephalosporanic acid is 5.4fold higher than wild-type value); Pseudomonas sp. SY-77-1 [Otten 2004]
- N266P (turnover number for adipyl-7-aminodeacetoxycephalosporanic acid is 6.7fold lower than wild-type value, KM-value for adipyl-7-aminodeacetoxycephalosporanic acid is 3.7fold higher than wild-type value, turnover-number for glutaryl-7-aminocephalosporanic acid is 30.8fold lower than wild-type value, KM-value for glutaryl-7-aminocephalosporanic acid is 41.9fold higher than wild-type value); Pseudomonas sp. SY-77-1 [Otten 2004]
- N266Q (decreased activity compared to the wild type enzyme); Pseudomonas sp. [Otten 2007]
- N266Q (turnover number for adipyl-7-aminodeacetoxycephalosporanic acid is 1.12fold higher than wild-type value, KM-value for adipyl-7-aminodeacetoxycephalosporanic acid is 1.9fold lower than wild-type value, turnover-number for glutaryl-7-aminocephalosporanic acid is 1.7fold lower than wild-type value, KM-value for glutaryl-7-aminocephalosporanic acid is 3.9fold higher wild-type value. 100% improved conversion of cephalosporin C compared to wild type enzyme); Pseudomonas sp. SY-77-1 [Otten 2004]
- N266Q/F375L (decreased activity compared to the wild type enzyme); Pseudomonas sp. [Otten 2007]
- N266S (1.4fold decrease in turnover number for adipyl-7-aminodesacetoxycephalosporanic acid, 2.3fold decrease in KM-value for adipyl-7-aminodesacetoxycephalosporanic acid, 1.95fold decrease in turnover number for glutaryl-7-aminocephalosporanic acid, 2.8fold increase in Km-value for glutaryl-7-aminocephalosporanic acid as compared to wild-type enzyme); Pseudomonas sp. [Otten 2002]
- N266S (turnover number for adipyl-7-aminodeacetoxycephalosporanic acid is 1.7fold lower than wild-type value, KM-value for adipyl-7-aminodeacetoxycephalosporanic acid is 1.2fold lower than wild-type value, turnover-number for glutaryl-7-aminocephalosporanic acid is 2.5fold lower than wild-type value, KM-value for glutaryl-7-aminocephalosporanic acid is 2.4fold higher than wild-type value); Pseudomonas sp. SY-77-1 [Otten 2004]
- N266T (turnover number for adipyl-7-aminodeacetoxycephalosporanic acid is 2.7fold lower than wild-type value, KM-value for adipyl-7-aminodeacetoxycephalosporanic acid is 4.75fold higher than wild-type value, turnover-number for glutaryl-7-aminocephalosporanic acid is 8.2fold lower than wild-type value, KM-value for glutaryl-7-aminocephalosporanic acid is 48.4fold higher than wild-type value); Pseudomonas sp. SY-77-1 [Otten 2004]
- N266W (turnover number for adipyl-7-aminodeacetoxycephalosporanic acid is 1.2fold lower than wild-type value, KM-value for adipyl-7-aminodeacetoxycephalosporanic acid is 2fold lower than wild-type value, turnover-number for glutaryl-7-aminocephalosporanic acid is 3fold lower than wild-type value, KM-value for glutaryl-7-aminocephalosporanic acid is 5.8fold higher than wild-type value. 30% improved conversion of cephalosporin C compared to wild type enzyme); Pseudomonas sp. SY-77-1 [Otten 2004]
- N266Y (turnover number for adipyl-7-aminodeacetoxycephalosporanic acid is 1.2fold lower than wild-type value, KM-value for adipyl-7-aminodeacetoxycephalosporanic acid is 1.8fold lower than wild-type value, turnover-number for glutaryl-7-aminocephalosporanic acid is 6.6fold lower than wild-type value, KM-value for glutaryl-7-aminocephalosporanic acid is 3.5fold higher than wild-type value); Pseudomonas sp. SY-77-1 [Otten 2004]
- N3betaT (site-directed mutagenesis, mutant M1, mutation within the hydrophobic core regions of the alphabetabetaalpha structural motif); Pseudomonas sp. SE83 [Xu 2018]
- N3betaV (site-directed mutagenesis, mutant M2, mutation within the hydrophobic core regions of the alphabetabetaalpha structural motif); Pseudomonas sp. SE83 [Xu 2018]
- P295A (site-directed mutagenesis, the mutant shows 80% decreased activity compared to the wild-type enzyme); Pseudomonas sp. [Wang 2012]
- P295A (the mutant exhibits 20% activity with cephalosporin C compared to the wild type enzyme); Pseudomonas sp. [Wang 2012]
- Q50betaN/K198betaA (beta-subunit mutant enzyme, KM-value is 2.14fold lower than the wild-type value, turnover-number is 1.45fold higher than the wild-type value, immobilized mutant enzyme shows 34.2% increase in specific activity compared to immobilized wild-type enzyme. Ability of the mutant enzyme to hydrolyze adipoyl 6-aminopenicillinic acid is improved, compared to activity of wild-type enzyme); Pseudomonas sp. [Zhang 2005]
- Q50L (beta-subunit mutant, 9.9% of the wild-type activity with glutaryl-7-aminocephalosporanic acid as substrate); Brevundimonas diminuta [Kim 2001b]
- Q50L (beta-subunit mutant, activity with glutaryl-7-aminocephalosporanic acid is 9.9% of the wild-type activity, no activity with cephalosporin C); Brevundimonas diminuta [Oh 2003]
- Q50M (beta-subunit mutant, 7.5% of the wild-type activity with glutaryl-7-aminocephalosporanic acid as substrate); Brevundimonas diminuta [Kim 2001b]
- Q50M (beta-subunit mutant, activity with glutaryl-7-aminocephalosporanic acid is 7.5% of the wild-type activity, activity with cephalosporin C is 180% of wild-type activity); Brevundimonas diminuta [Oh 2003]
- Q50M/F58A (beta-subunit mutation, activity with cephalosporin C is 180% of wild-type activity); Brevundimonas diminuta [Oh 2003]
- Q50M/F58D (beta-subunit mutation, activity with cephalosporin C is 130% of wild-type activity); Brevundimonas diminuta [Oh 2003]
- Q50M/F58G (beta-subunit mutation, activity with cephalosporin C is 290% of wild-type activity); Brevundimonas diminuta [Oh 2003]
- Q50M/F58H (beta-subunit mutation, activity with cephalosporin C is 160% of wild-type activity); Brevundimonas diminuta [Oh 2003]
- Q50M/F58I (beta-subunit mutation, activity with cephalosporin C is 150% of wild-type activity); Brevundimonas diminuta [Oh 2003]
- Q50M/F58L (beta-subunit mutation, activity with cephalosporin C is 120% of wild-type activity); Brevundimonas diminuta [Oh 2003]
- Q50M/F58P (beta-subunit mutation, activity with cephalosporin C is 240% of wild-type activity); Brevundimonas diminuta [Oh 2003]
- Q50M/F58S (beta-subunit mutation, activity with cephalosporin C is 260% of wild-type activity); Brevundimonas diminuta [Oh 2003]
- Q50M/F58T (beta-subunit mutation, activity with cephalosporin C is 230% of wild-type activity); Brevundimonas diminuta [Oh 2003]
- Q50M/Y149F (Q50M mutation in beta-subunit, Y149F mutation in alpha-subunit, activity with cephalosporin C is 157% of wild-type activity); Brevundimonas diminuta [Oh 2003]
- Q50M/Y149K (Q50M mutation in beta-subunit, Y149K mutation in alpha-subunit, activity with cephalosporin C is 600% of wild-type activity); Brevundimonas diminuta [Oh 2003]
- Q50M/Y149K/F177G (beta-subunit mutation, activity with cephalosporin C is 787% of wild-type activity); Brevundimonas diminuta [Oh 2003]
- Q50M/Y149K/F177P (beta-subunit mutation, activity with cephalosporin C is 301% of wild-type activity); Brevundimonas diminuta [Oh 2003]
- Q50M/Y149K/F177S (beta-subunit mutation, activity with cephalosporin C is 456% of wild-type activity); Brevundimonas diminuta [Oh 2003]
- Q50M/Y149K/M145A (Q50M and Y149K are mutation in the beta-subunit, M145A is a mutation in the alpha-subunit, activity with cephalosporin C is 335% of wild-type activity); Brevundimonas diminuta [Oh 2003]
- Q50M/Y149K/M145L (Q50M and Y149K are mutations in the beta-subunit, M145L is a mutation in the alpha-subunit, activity with cephalosporin C is 704% of wild-type activity); Brevundimonas diminuta [Oh 2003]
- Q50M/Y149K/M145P (Q50M and Y149K are mutations in the beta-subunit, M145P is a mutation in the alpha-subunit, activity with cephalosporin C is 442% of wild-type activity); Brevundimonas diminuta [Oh 2003]
- Q50M/Y149K/M145T (Q50M and Y149K are mutation in the beta-subunit, M145T is a mutation in the alpha-subunit, activity with cephalosporin C is 433% of wild-type activity); Brevundimonas diminuta [Oh 2003]
- Q50M/Y149K/Y33N (beta-subunit mutation, activity with cephalosporin C is 460% of wild-type activity); Brevundimonas diminuta [Oh 2003]
- Q50M/Y149K/Y33S (beta-subunit mutation, activity with cephalosporin C is 568% of wild-type activity); Brevundimonas diminuta [Oh 2003]
- Q50M/Y149K/Y33T (beta-subunit mutation, activity with cephalosporin C is 424% of wild-type activity); Brevundimonas diminuta [Oh 2003]
- Q50M/Y33D (beta-subunit mutant, activity with cephalosporin C is 450% of wild-type activity); Brevundimonas diminuta [Oh 2003]
- Q50M/Y33G (beta-subunit mutant, activity with cephalosporin C is 70% of wild-type activity); Brevundimonas diminuta [Oh 2003]
- Q50M/Y33H (beta-subunit mutant, activity with cephalosporin C is 101% of wild-type activity); Brevundimonas diminuta [Oh 2003]
- Q50M/Y33L (beta-subunit mutant, activity with cephalosporin C is 202% of wild-type activity); Brevundimonas diminuta [Oh 2003]
- Q50M/Y33N (beta-subunit mutant, activity with cephalosporin C is 350% of wild-type activity); Brevundimonas diminuta [Oh 2003]
- Q50M/Y33P (beta-subunit mutant, activity with cephalosporin C is 99% of wild-type activity); Brevundimonas diminuta [Oh 2003]
- Q50M/Y33S (beta-subunit mutant, activity with cephalosporin C is 60% of wild-type activity); Brevundimonas diminuta [Oh 2003]
- Q50M/Y33T (beta-subunit mutant, activity with cephalosporin C is 109% of wild-type activity); Brevundimonas diminuta [Oh 2003]
- Q50M/Y33V (beta-subunit mutant, activity with cephalosporin C is 135% of wild-type activity); Brevundimonas diminuta [Oh 2003]
- Q50N (beta-subunit mutant enzyme, KM-value is 2.05fold lower than the wild-type value, turnover-number is 1.45fold higher than the wild-type value. Ability of the mutant enzyme to hydrolyze adipoyl 6-aminopenicillinic acid is improved, compared to activity of wild-type enzyme); Pseudomonas sp. [Zhang 2005]
- Q50R (beta-subunit mutant, 2.1% of the wild-type activity with glutaryl-7-aminocephalosporanic acid as substrate); Brevundimonas diminuta [Kim 2001b]
- Q50R (beta-subunit mutant, activity with glutaryl-7-aminocephalosporanic acid is 2.1% of the wild-type activity, no activity with cephalosporin C); Brevundimonas diminuta [Oh 2003]
- Q50T (beta-subunit mutant, 72.5% of the wild-type activity with glutaryl-7-aminocephalosporanic acid as substrate); Brevundimonas diminuta [Kim 2001b]
- Q50T (beta-subunit mutant, activity with glutaryl-7-aminocephalosporanic acid is 72.5% of the wild-type activity, no activity with cephalosporin C); Brevundimonas diminuta [Oh 2003]
- Q50Y (beta-subunit mutant, 15.7% of the wild-type activity with glutaryl-7-aminocephalosporanic acid as substrate); Brevundimonas diminuta [Kim 2001b]
- Q50Y (beta-subunit mutant, activity with glutaryl-7-aminocephalosporanic acid is 15.7% of the wild-type activity, no activity with cephalosporin C); Brevundimonas diminuta [Oh 2003]
- R121A (beta-subunit mutant enzyme, KM-value is identical to the wild-type value, turnover-number is nearly identical to wild-type value. Half-life at 37°C is 88.3 h compared to 68.1 h for wild-type enzyme. Optimal pH is pH 6.0 compared to pH 7.0 for wild-type enzyme); Pseudomonas sp. [Zhang 2005]
- R155G (alpha-subunit mutant, activity with glutaryl-7-aminocephalosporanic acid is 88% of the wild-type activity); Brevundimonas diminuta [Oh 2003]
- R263A (site-directed mutagenesis, the mutant shows decreased activity compared to the wild-type enzyme); Pseudomonas sp. [Wang 2012]
- R263L (site-directed mutagenesis, the mutant shows decreased activity compared to the wild-type enzyme); Pseudomonas sp. [Wang 2012]
- R57C (beta-subunit mutant, no activity with glutaryl-7-aminocephalosporanic acid and cephalosporin C); Brevundimonas diminuta [Oh 2003]
- R57C (beta-subunit mutant, no intermolecular cleavage in posttranslational modification, no activity with glutaryl-7-aminocephalosporanic acid); Brevundimonas diminuta [Kim 2001b]
- R57I (beta-subunit mutant, no activity with glutaryl-7-aminocephalosporanic acid and cephalosporin C); Brevundimonas diminuta [Oh 2003]
- R57I (beta-subunit mutant, no intermolecular cleavage in posttranslational modification, no activity with glutaryl-7-aminocephalosporanic acid); Brevundimonas diminuta [Kim 2001b]
- R57K (beta-subunit mutant, 0.3% of the wild-type activity with glutaryl-7-aminocephalosporanic acid as substrate, only partial intermolecular cleavage in posttranslational modification); Brevundimonas diminuta [Kim 2001b]
- R57K (beta-subunit mutant, activity with glutaryl-7-aminocephalosporanic acid is 0.3% of the wild-type activity, no activity with cephalosporin C); Brevundimonas diminuta [Oh 2003]
- R57S (beta-subunit mutant, no activity with glutaryl-7-aminocephalosporanic acid and cephalosporin C); Brevundimonas diminuta [Oh 2003]
- S125A (no hydrolysis of glutaryl-7-aminocephalosporanic acid); Brevibacillus laterosporus [Yau 2006]
- S152G (alpha-subunit mutant, activity with glutaryl-7-aminocephalosporanic acid is 75.4% of the wild-type activity, activity with cephalosporin C is 38.6% of wild-type activity); Brevundimonas diminuta [Oh 2003]
- S152H (alpha-subunit mutant, activity with glutaryl-7-aminocephalosporanic acid is 63.7% of the wild-type activity, activity with cephalosporin C is 11.9% of wild-type activity); Brevundimonas diminuta [Oh 2003]
- S152N (alpha-subunit mutant, activity with glutaryl-7-aminocephalosporanic acid is 78% of the wild-type activity, activity with cephalosporin C is 24.8% of wild-type activity); Brevundimonas diminuta [Oh 2003]
- S152P (alpha-subunit mutant, activity with glutaryl-7-aminocephalosporanic acid is 76.2% of the wild-type activity, activity with cephalosporin C is 60.4% of wild-type activity); Brevundimonas diminuta [Oh 2003]
- S152T (alpha-subunit mutant, activity with glutaryl-7-aminocephalosporanic acid is 81.4% of the wild-type activity, activity with cephalosporin C is 34.7% of wild-type activity); Brevundimonas diminuta [Oh 2003]
- S170C (the mutant simultaneously loses the activities for both the second autocleavage and substrate hydrolysis); Pseudomonas sp. [Yin 2011]
- S1A (beta-subunit mutant, no activity with glutaryl-7-aminocephalosporanic acid and cephalosporin C); Brevundimonas diminuta [Oh 2003]
- S1A (beta-subunit mutant, no processing takes place, no activity with glutaryl-7-aminocephalosporanic acid); Brevundimonas diminuta [Kim 2001b]
- S1betaC (no activity with glutaryl-7-aminocephalosporanic acid and cephalosporin C); Brevundimonas diminuta [Oh 2003]
- S1C (beta-subunit mutant, no intermolecular cleavage in posttranslational modification, no activity with glutaryl-7-aminocephalosporanic acid); Brevundimonas diminuta [Kim 2001b]
- S22P/T394P/D416Y/H417Y (Vmax/Km for cephalosporin C is more than 6fold lower than wild-type value, Vmax/Km for glutaryl-7-amino cephalosporanic acid is more than 1510fold lower than wild-type value); Pseudomonas sp. [Pollegioni 2005]
- S293C (1.21% of wild-type activity with glutaryl-7-aminocephalosporanic acid as substrate, no activity with cephalosporin C as substrate); Pseudomonas sp. [Ishii 1995]
- V70G (beta-subunit mutant, no activity with glutaryl-7-aminocephalosporanic acid, activity with cephalosporin C is 32.1% of the wild-type activity); Brevundimonas diminuta [Oh 2003]
- V70S (beta-subunit mutant, activity with glutaryl-7-aminocephalosporanic acid is 28.8% of the wild-type activity, no activity with cephalosporin C); Brevundimonas diminuta [Oh 2003]
- W173A (kcat/KM is 2.1fold lower than wild-type value); Brevibacillus laterosporus [Yau 2006]
- W4A (beta-subunit mutant, KM-value for glutaryl-7-aminocephalosporanic acid is 1.6fold higher than wild-type value, turnover number for glutaryl-7-aminocephalosporanic acid is 2.2fold lower than wild-type value, t1/2 at 37°C is 9.8fold lower than wild-type value); Pseudomonas sp. 130 [Huang 2002]
- W4F (beta-subunit mutant, KM-value for glutaryl-7-aminocephalosporanic acid is 1.8fold higher than wild-type value, turnover number for glutaryl-7-aminocephalosporanic acid is 1.6fold lower than wild-type value, t1/2 at 37°C is 37.5fold lower than wild-type value); Pseudomonas sp. 130 [Huang 2002]
- W4H (beta-subunit mutant, KM-value for glutaryl-7-aminocephalosporanic acid is 1.9fold higher than wild-type value, turnover number for glutaryl-7-aminocephalosporanic acid is 1.4fold lower than wild-type value, t1/2 at 37°C is 1.9fold lower than wild-type value); Pseudomonas sp. 130 [Huang 2002]
- W4L (beta-subunit mutant, KM-value for glutaryl-7-aminocephalosporanic acid is 1.8fold higher than wild-type value, turnover number for glutaryl-7-aminocephalosporanic acid is 2.1fold lower than wild-type value, t1/2 at 37°C is 6.1fold lower than wild-type value); Pseudomonas sp. 130 [Huang 2002]
- W4T (beta-subunit mutant, KM-value for glutaryl-7-aminocephalosporanic acid is 1.7fold higher than wild-type value, turnover number for glutaryl-7-aminocephalosporanic acid is 2.4fold lower than wild-type value, t1/2 at 37°C is 50fold lower than wild-type value); Pseudomonas sp. 130 [Huang 2002]
- W4Y (beta-subunit mutant, KM-value for glutaryl-7-aminocephalosporanic acid is 1.6fold higher than wild-type value, turnover number for glutaryl-7-aminocephalosporanic acid is 1.3fold lower than wild-type value, t1/2 at 37°C is 12fold lower than wild-type value); Pseudomonas sp. 130 [Huang 2002]
- Y126A (kcat/KM is 9.2 fold lower than wild-type value); Brevibacillus laterosporus [Yau 2006]
- Y126F (kcat/KM is identical to wild-type value); Brevibacillus laterosporus [Yau 2006]
- Y149C (alpha-subunit mutant, 16.4% of the wild-type activity with glutaryl-7-aminocephalosporanic acid as substrate); Brevundimonas diminuta [Kim 2001b]
- Y149C (alpha-subunit mutant, activity with glutaryl-7-aminocephalosporanic acid is 16.4% of the wild-type activity, activity with cephalosporin C is 24% of wild-type activity); Brevundimonas diminuta [Oh 2003]
- Y149G (alpha-subunit mutant, 0.7% of the wild-type activity with glutaryl-7-aminocephalosporanic acid as substrate); Brevundimonas diminuta [Kim 2001b]
- Y149G (alpha-subunit mutant, activity with glutaryl-7-aminocephalosporanic acid is 0.7% of the wild-type activity, no activity with cephalosporin C); Brevundimonas diminuta [Oh 2003]
- Y149L (alpha-subunit mutant, 6.3% of the wild-type activity with glutaryl-7-aminocephalosporanic acid as substrate); Brevundimonas diminuta [Kim 2001b]
- Y149L (alpha-subunit mutant, activity with glutaryl-7-aminocephalosporanic acid is 6.3% of the wild-type activity, activity with cephalosporin C is 48% of wild-type activity); Brevundimonas diminuta [Oh 2003]
- Y149N (alpha-subunit mutant, 30.8% of the wild-type activity with glutaryl-7-aminocephalosporanic acid as substrate); Brevundimonas diminuta [Kim 2001b]
- Y149N (alpha-subunit mutant, activity with glutaryl-7-aminocephalosporanic acid is 30.8% of the wild-type activity, activity with cephalosporin C is 48% of wild-type activity); Brevundimonas diminuta [Oh 2003]
- Y149P (alpha-subunit mutant, 1.1% of the wild-type activity with glutaryl-7-aminocephalosporanic acid as substrate); Brevundimonas diminuta [Kim 2001b]
- Y149P (alpha-subunit mutant, activity with glutaryl-7-aminocephalosporanic acid is 1.1% of the wild-type activity, no activity with cephalosporin C); Brevundimonas diminuta [Oh 2003]
- Y149R (alpha-subunit mutant, 13.6% of the wild-type activity with glutaryl-7-aminocephalosporanic acid as substrate); Brevundimonas diminuta [Kim 2001b]
- Y149R (alpha-subunit mutant, activity with glutaryl-7-aminocephalosporanic acid is 13.6% of the wild-type activity, no activity with cephalosporin C); Brevundimonas diminuta [Oh 2003]
- Y151F (alpha-subunit mutant enzyme, KM-value is 1.9fold lower than the wild-type value, turnover-number is 1.17fold higher than the wild-type value. Ability of the mutant enzyme to hydrolyze adipoyl 6-aminopenicillinic acid is improved, compared to activity of wild-type enzyme); Pseudomonas sp. [Zhang 2005]
- Y151F/Q50N (mutant enzyme with mutation Y151F in alpha-subunit and mutation Q50N in beta-subunit, KM-value is 1.2fold lower than the wild-type value, turnover-number is 1.09fold higher than the wild-type value); Pseudomonas sp. [Zhang 2005]
- Y167betaF (site-directed mutagenesis, the mutant displays improved stability and activity compared to the wild-type); Pseudomonas sp. N176 [Tian 2017]
- Y178F/F375H (the mutation synergistically improve the catalytic efficiency towards adipyl-7-ADCA 36fold, The activity of this double mutant towards adipyl-7-ADCA is 50% of the activity of the wild-type enzyme towards the preferred substrate glutaryl-7-aminocephalosporanic acid); Pseudomonas sp. [Otten 2007]
- Y178H (decreased activity compared to the wild type enzyme); Pseudomonas sp. [Otten 2007]
- Y178H/N266H (decreased activity compared to the wild type enzyme); Pseudomonas sp. [Otten 2007]
- Y178H/N266M (decreased activity compared to the wild type enzyme); Pseudomonas sp. [Otten 2007]
- Y178H/N266Q/F375L (decreased activity compared to the wild type enzyme); Pseudomonas sp. [Otten 2007]
- Y215Y/F270S (Vmax/Km for cephalosporin C is 2.5fold higher than wild-type value, Vmax/Km for glutaryl-7-amino cephalosporanic acid is 1.2fold lower than wild-type value); Pseudomonas sp. [Pollegioni 2005]
- Y270A (70.6% of wild-type activity with glutaryl-7-aminocephalosporanic acid as substrate, 24.3% of wild-type activity with cephalosporin C as substrate); Pseudomonas sp. [Ishii 1995]
- Y270E (no activity with glutaryl-7-aminocephalosporanic acid or cephalosporin C as substrate); Pseudomonas sp. [Ishii 1995]

References:
[Yamada 1996] Yamada, H.; Ishii, Y.; Noguchi, Y.; Miura, T.; Mori, T.; Saito, Y. Protein engineering of a cephalosporin C acylase (1996), Ann. N. Y. Acad. Sci., 799, 74-81.
[Saito 1996] Saito, Y.; Fujimura, T.; Ishii, Y.; Noguchi, Y.; Miura, T.; Niwa, M.; Shimomura, K. Oxidative modification of a cephalosporin C acylase from Pseudomonas strain N176 and site-directed mutagenesis of the gene (1996), Appl. Environ. Microbiol., 62, 2919-2925.
[Zhang 2005] Zhang, W.; Liu, Y.; Zheng, H.; Yang, S.; Jiang, W. Improving the activity and stability of GL-7-ACA acylase CA130 by site-directed mutagenesis (2005), Appl. Environ. Microbiol., 71, 5290-5296.
[Oh 2003] Oh, B.; Kim, M.; Yoon, J.; Chung, K.; Shin, Y.; Lee, D.; Kim, Y. Deacylation activity of cephalosporin acylase to cephalosporin C is improved by changing the side-chain conformations of active-site residues (2003), Biochem. Biophys. Res. Commun., 310, 19-27.
[Otten 2004] Otten, L.G.; Sio, C.F.; van der Sloot, A.M.; Cool, R.H.; Quax, W.J. Mutational analysis of a key residue in the substrate specificity of a cephalosporin acylase (2004), Chembiochem, 5, 820-825.
[Ishii 1995] Ishii, Y.; Saito, Y.; Fujimura, T.; Sasaki, H.; Noguchi, Y.; Yamada, H.; Niwa, M.; Shimomura, K. High-level production, chemical modification and site-directed mutagenesis of a cephalosporin C acylase from Pseudomonas strain N176 (1995), Eur. J. Biochem., 230, 773-778.
[Kim 2001b] Kim, S.; Kim, Y. Active site residues of cephalosporin acylase are critical not only for enzymatic catalysis but also for post-translational modification (2001), J. Biol. Chem., 276, 48376-48381.
[Huang 2002] Huang, X.; Zeng, R.; Ding, X.; Mao, X.; Ding, Y.; Rao, Z.; Xie, Y.; Jiang, W.; Zhao, G. Affinity alkylation of the Trp-B4 residue of the beta -subunit of the glutaryl 7-aminocephalosporanic acid acylase of Pseudomonas sp. 130 (2002), J. Biol. Chem., 277, 10256-10264.
[Otten 2002] Otten, L.G.; Sio, C.F.; Vrielink, J.; Cool, R.H.; Quax, W.J. Altering the substrate specificity of cephalosporin acylase by directed evolution of the beta-subunit (2002), J. Biol. Chem., 277, 42121-42127.
[Yau 2006] Yau, M.H.; Wang, J.; Tsang, P.W.; Fong, W.P. J1 acylase, a glutaryl-7-aminocephalosporanic acid acylase from Bacillus laterosporus J1, is a member of the alpha/beta-hydrolase fold superfamily (2006), FEBS Lett., 580, 1465-1471.
[Pollegioni 2005] Pollegioni, L.; Lorenzi, S.; Rosini, E.; Marcone, G.L.; Molla, G.; Verga, R.; Cabri, W.; Pilone, M.S. Evolution of an acylase active on cephalosporin C (2005), Protein Sci., 14, 3064-3076.
[Otten 2007] Otten, L.G.; Sio, C.F.; Reis, C.R.; Koch, G.; Cool, R.H.; Quax, W.J. A highly active adipyl-cephalosporin acylase obtained via rational randomization (2007), FEBS J., 274, 5600-5610.
[Yin 2011] Yin, J.; Deng, Z.; Zhao, G.; Huang, X. The N-terminal nucleophile serine of cephalosporin acylase executes the second autoproteolytic cleavage and acylpeptide hydrolysis (2011), J. Biol. Chem., 286, 24476-24486.
[Wang 2012] Wang, Y.; Yu, H.; Song, W.; An, M.; Zhang, J.; Luo, H.; Shen, Z. Overexpression of synthesized cephalosporin C acylase containing mutations in the substrate transport tunnel (2012), J. Biosci. Bioeng., 113, 36-41.
[Golden 2013] Golden, E.; Paterson, R.; Tie, W.; Anandan, A.; Flematti, G.; Molla, G.; Rosini, E.; Pollegioni, L.; Vrielink, A. Structure of a class III engineered cephalosporin acylase: Comparisons with class I acylase and implications for differences in substrate specificity and catalytic activity (2013), Biochem. J., 451, 217-226.
[Tian 2017] Tian, Y.; Huang, X.; Li, Q.; Zhu, Y. Computational design of variants for cephalosporin C acylase from Pseudomonas strain N176 with improved stability and activity (2017), Appl. Microbiol. Biotechnol., 101, 621-632 .
[Xu 2018] Xu, Z.; Tian, Y.; Zhu, Y. Computational design of thermostable mutants for cephalosporin C acylase from Pseudomonas strain SE83 (2018), Comput. Chem. Eng., 116, 112-121 .